One subsystem of iCBG21FR (BioModels MODEL2102050001), a genome-scale metabolic model of Corynebacterium glutamicum ATCC 13032: 7 reactions and 9 genes.

- 4-Aminobutanal + H2O + NAD+ → 4-Aminobutanoate + NADH + 2 H+ in the cytosol. Aminobutyraldehyde dehydrogenase (EC 1.2.1.3, 1.2.1.-, 1.2.1.19), encoded by lcl_NC_006958_1_prot_WP_011013661_1_441 or lcl_NC_006958_1_prot_WP_011013720_1_527 or lcl_NC_006958_1_prot_WP_011015295_1_2545. Rhea 19105, 19106; KEGG R02549; MetaNetX MNXR95191.
- H+ + UTP + D-Glucose 1-phosphate → Diphosphate + UDPglucose in the cytosol. UTP-glucose-1-phosphate uridylyltransferase (irreversible) (EC 2.7.7.9, 2.7.7.64), encoded by lcl_NC_006958_1_prot_WP_003858460_1_857. Rhea 19889, 19890; KEGG R00289; MetaNetX MNXR143121.
- 2 NAD+ + H2O + UDPglucose → 2 NADH + UDP-D-glucuronate + 3 H+ in the cytosol. UDPglucose 6-dehydrogenase (EC 1.1.1.22), encoded by lcl_NC_006958_1_prot_WP_011013598_1_353 or lcl_NC_006958_1_prot_WP_162467876_1_2720. Rhea 23596, 23598; KEGG R00286; MetaNetX MNXR141783.
- D-Glucuronate ⇌ D-Fructuronate in the cytosol. Glucuronate isomerase (D-glucuronate) (EC 5.3.1.12), encoded by lcl_NC_006958_1_prot_WP_011015159_1_2363. Rhea 13049, 13052; KEGG R01482; MetaNetX MNXR100468.
- D-Galacturonate ⇌ D-Tagaturonate in the cytosol. Glucuronate isomerase (D-galacturonate) (EC 5.3.1.12), encoded by lcl_NC_006958_1_prot_WP_011015159_1_2363. KEGG R01983; MetaNetX MNXR100469.
- D-Ribulose 5-phosphate ⇌ D-Xylulose 5-phosphate in the cytosol. Ribulose 5-phosphate 3-epimerase (EC 5.1.3.1), encoded by lcl_NC_006958_1_prot_WP_011014472_1_1553. Rhea 13680, 13679; KEGG R01529; MetaNetX MNXR104083.
- D-Xylulose + ATP → H+ + D-Xylulose 5-phosphate + ADP in the cytosol. Xylulokinase (EC 2.7.1.17), encoded by lcl_NC_006958_1_prot_WP_011013398_1_113. Rhea 10966, 10967; KEGG R01639; MetaNetX MNXR105255.

Genes: lcl_NC_006958_1_prot_WP_011013661_1_441, lcl_NC_006958_1_prot_WP_011013720_1_527, lcl_NC_006958_1_prot_WP_011015295_1_2545, lcl_NC_006958_1_prot_WP_003858460_1_857, lcl_NC_006958_1_prot_WP_011015159_1_2363, lcl_NC_006958_1_prot_WP_011014472_1_1553, lcl_NC_006958_1_prot_WP_011013598_1_353, lcl_NC_006958_1_prot_WP_162467876_1_2720, lcl_NC_006958_1_prot_WP_011013398_1_113

Subsystem: G cgb00040